Text mining of the figure suggests these Homo sapiens genes: ARL14, COL1A1, COL1A2

Caption: Scheme of vectors used for protoplast transient transfections in this study. (A) The protein-fusion reporter vectors. The coding sequences of wild-type and mutant Jas-motif and the JasSHY chimeric protein were fused in-frame to the N-terminus of firefly luciferase (fLuc) reporter gene. Expression of reporter proteins were under the control of the UBQ10 promoter. (B) The effector vectors. Expression of SHY2, JaSHY chimera, COI1 and COI1 mutant effector proteins were placed under the control of the UBQ10 promoter. All reporter and effector proteins contain a hemagglutinin (HA) epitope tag at the N-terminus. (C) The promoter-reporter vector. The auxin responsive DR5 promoter sequence was fused to the firefly luciferase (fLuc) reporter gene. Not drawn to scale.
Paper: Molecular Rewiring of the Jasmonate Signaling Pathway to Control Auxin-Responsive Gene Expression. Ning Li, et al. Cells. 2020 Mar;9(3):641. PMC7140437, Figure 1
Pathway figure: Scheme of vectors used for protoplast transient transfections in this study
